prostatic intraepithelial neoplasia leads to Prostate cancer
Key event relationship 2912, AOP-Wiki
Upstream event: prostatic intraepithelial neoplasia
Downstream event: Prostate cancer

Part of:
- Androgen receptor activation leading to prostate cancer (AOP 495)